Ornithine (cpd19016) in ModelSEED biochemistry

formula C5H13N2O2, charge 1, mass 132.0; SMILES [NH3+]CCCC([NH3+])C(=O)[O-]; InChIKey AHLPHDHHMVZTML-UHFFFAOYSA-O

Synonyms: 2,5-Diaminopentanoate; 2,5-Diaminopentanoic acid; 2,5-Diaminovaleric acid; 2,5-diaminopentanoate

KEGG C01602; MetaCyc 25-DIAMINOPENTANOATE; BiGG orn, orn__L

Formed in:
- H2O + N-Acetylornithine <=> Acetate + Ornithine (rxn29983, EC 3.5.1.16)
- L-Glutamate + N-Acetylornithine <=> N-Acetyl-L-glutamate + Ornithine (rxn30081)
- H2O + L-Arginine => Urea + Ornithine (rxn30090)
- H2O + ATP + NADPH + Acetyl-CoA + 2 L-Glutamate <=> NADP + ADP + Phosphate + CoA + 2-Oxoglutarate + Acetate + Ornithine (rxn33990, EC 1.2.1.38, 2.3.1.11)
- Ornithine [inside] <=> Ornithine [outside] (rxn34157)
- L-Arginine [outside] + Ornithine [inside] <=> L-Arginine [inside] + Ornithine [outside] (rxn34520)
- D-Serine + Amino acid(Arg-) => D-Lombricine + Ornithine (rxn39369)
Consumed in:
- Carbamoylphosphate + Ornithine <=> Phosphate + H+ + Citrulline (rxn30043, EC 2.1.3.3)
- H+ + Ornithine => CO2 + Putrescine (rxn30044, EC 4.1.1.17)
- Ornithine => NH3 + L-Proline (rxn30080)
- 2-Oxoglutarate + Ornithine <=> L-Glutamate + L-Glutamate5-semialdehyde (rxn30091)
- H2O + 2 ATP + H2CO3 + Glutamine + Ornithine <=> 2 ADP + 2 Phosphate + L-Glutamate + 3 H+ + Citrulline (rxn33987, EC 2.1.3.3, 6.3.5.5)
- 2-Oxoglutarate + Ornithine <=> L-Glutamate + 2-Oxo-5-aminovalerate (rxn39386)